Regulon: MalR2 regulon
Species: Anaerocellum thermophilum DSM 6725
Database: RegPrecise 3
Biological process: Maltose utilization; Maltodextrin utilization
Effector: Maltose
Regulator family: LacI
Regulator locus tag: Athe_2575
Regulog: MalR2 - Thermoanaerobacterales
Regulator type: Transcription factor
Regulation mode: repressor
Size: 6 genes in 2 operons
Method: comparative genomics reconstruction; positions are relative to the first gene's start codon

Regulated operons:
Operon malF-malG-glgP1-malR2-malE
  Site: AAGAGCAAACGATTGCACAT at -45 (score 5.8)
  malF (Athe_2578): Maltose/maltodextrin ABC transporter, permease protein 1
  malG (Athe_2577): Maltose/maltodextrin ABC transporter, permease protein 2
  glgP1 (Athe_2576): Glycogen phosphorylase (EC 2.4.1.1)
  malR2 (Athe_2575): Maltose/maltodextrin utilization transcriptional regulator MalR, LacI family
  malE (Athe_2574): Maltose/maltodextrin ABC transporter, substrate binding protein
Operon amyB
  Site: TTATGCAAACATTTGCATTA at -91 (score 5.8)
  amyB (Athe_2579): Neopullulanase (EC 3.2.1.135)
